9beta-Pimara-7,15-dien-19-oate <=> 3beta-Hydroxy-9beta-pimara-7,15-diene-19,6beta-olide
KEGG reaction R09118

Equation
9beta-Pimara-7,15-dien-19-oate <=> 3beta-Hydroxy-9beta-pimara-7,15-diene-19,6beta-olide

Compounds
  3beta-Hydroxy-9beta-pimara-7,15-diene-19,6beta-olide (C18016, C20H28O3)
  9beta-Pimara-7,15-dien-19-oate (C20149, C20H30O2)

Substrate-product pairs
  3beta-Hydroxy-9beta-pimara-7,15-diene-19,6beta-olide / 9beta-Pimara-7,15-dien-19-oate (RC02838)

Pathways
  Diterpenoid biosynthesis (map00904)
  Biosynthesis of secondary metabolites (map01110)

Comment
  enzyme not yet characterized
  unclear reaction
